Kinetic measurements of one enzymatic reaction
Homo sapiens: NAD+ nucleosidase (EC 3.2.2.5), CD38 (P28907). Source: Identification of the enzymatic active site of CD38 by site-directed mutagenesis (PMID 10781610).
  - forward direction
  values for mutant CD38 W125F, pH 7.8, 22.0 °C: Km(Cyclic ADP-ribose) 0.000156 M
  values for mutant CD38 W125Y, pH 7.8, 22.0 °C: Km(Cyclic ADP-ribose) 0.000218 M
Homo sapiens: NAD+ nucleosidase (EC 3.2.2.5), CD38 (P28907). Source: A Single Residue at the Active Site of CD38 Determines Its NAD Cyclizing and Hydrolyzing Activities (PMID 11278881).
  - forward direction; recombinant; pH 7.8, 21 °C; concentration(unknown compound) 0.0006 to 0.002 mg/ml, concentration(Cyclic ADP-ribose) 6.2e-05 to 0.001 M, Km(Cyclic ADP-ribose) 0.00042 ± 9.6e-05 M, Vmax 4.5e-05 ± 1.2e-05 mol s^-1 g^-1
  - forward direction

Reaction: H2O + Cyclic ADP-ribose <-> ADPribose (SABIO-RK)